Organism: Homo sapiens

Complexes listed under this subunit:
[this subunit] x2 [PDB; PDB:8uhk, PDB:8ufz, PDB:8ufk, PDB:9cmb, PDB:8ek8]

Subunit: SPI1